A drug

Properties
* Formula: C20H21N7O6. Ca
* Exact mass: 495.1179
* Mol weight: 495.50

Efficacy
* Antineoplastic (enhancer)

Name of this drug: Folitixorin calcium (USAN)
KEGG drug D08925

Cross-references
* CAS: 133978-75-3
* PubChem: 96025608
* LigandBox: D08925
